CYBA (Homo sapiens): relations recorded in Comparative Toxicogenomics Database
Pathway Commons computed the links between genes from records about chemicals. Many just mean that two genes share a chemical or a treatment in the cited papers.

CYBA catalyses a step that precedes the step catalysed by SOD2 [PMID 10720412, 14871555, 15964507, 16619034, 17895890, 18930813 and 4 more].
CYBA changes the state of CCL2 [PMID 10720412, 14871555, 19158351, 20523355]; CXCL8 [PMID 18414230]; SERPINE1 [PMID 10720412, 11681624, 14871555, 20523355]; STAT5A [PMID 20523355]; TGFB1 [PMID 10720412, 14871555, 19268487, 20523355].
CYBA controls consumption of diquat [PMID 10720412, 14871555, 20523355]; paraquat [PMID 10720412, 14871555, 20523355].
CYBA controls expression of GYPA [PMID 20523355]; ICAM1 [PMID 18414230]; IL12B [PMID 28673093]; ITGA2B [PMID 20523355]; ITGB3 [PMID 20523355]; PTGS2 [PMID 22288910]; SOD2 [PMID 21705328]; TGFB1 [PMID 23325087].
CYBA controls production of superoxide [PMID 166094, 1660188, 1763037, 8089108, 9804763, 10029572 and 33 more].
CYBA has its expression controlled by AGT; BCL2; FOXO3 [PMID 33146789]; TGFB1; TNF.
CYBA is affected by 1,1,1-Trichloro-2-(o-chlorophenyl)-2-(p-chlorophenyl)ethane [PMID 24096037, 35122929]; 17beta-estradiol [PMID 17121429, 19167446]; 2,3,7,8-tetrachlorodibenzodioxine [PMID 16051281, 20106945, 20959002, 21632981, 23864506, 28213091]; Arsenic Trioxide [PMID 15070760, 27750169]; Butylparaben [PMID 17121429]; Chitosamine [PMID 18077487]; DDE [PMID 25386960]; Eicosapentaenoic Acid [PMID 11172467]; Flavonoids analog [PMID 23994555]; Glucosamine [PMID 18077487]; Glucose [PMID 17916771, 18088078, 22245600, 31838053, 32942007]; L-ascorbic acid [PMID 25305479]; Lactic Acid [PMID 30851411]; Lasiocarpine [PMID 32234424, 35690182]; N(alpha)-methyl-L-tryptophan [PMID 31054353]; N-Nitrosopyrrolidine [PMID 32234424, 35690182]; O-methyleugenol [PMID 32234424, 35690182]; Resveratrol [PMID 24145091]; Rosiglitazone [PMID 17916771]; Vitamin E [PMID 15571180]; aflatoxin B1 [PMID 27153756, 32234424, 35690182]; all-trans-retinoic acid [PMID 15498508, 16054129, 17218384, 33167477]; anagliptin [PMID 31586451]; aristolochic acid A [PMID 33212167]; arsenite(3-) [PMID 10720412].
CYBA is affected by benzo[a]pyrene [PMID 19770486, 22641617, 27901495, 32234424, 35690182]; bezafibrate [PMID 11172467]; bortezomib [PMID 20977926]; butan-1-ol [PMID 29432896]; cadmium dichloride [PMID 21195169]; caffeine [PMID 35688186]; candesartan [PMID 18551021]; chloropicrin [PMID 26352163, 28476498]; chromium(6+) [PMID 21742780]; cisplatin [PMID 21151649, 27594783]; clothianidin [PMID 35690182]; cyclosporin A [PMID 12352326, 25562108]; cytarabine [PMID 21198554]; diazinon [PMID 22964155]; diuron [PMID 35967413]; dorsomorphin [PMID 17916771]; ethanol [PMID 29432896]; genistein [PMID 16705744, 24967385]; hydrogen peroxide [PMID 23270704, 25305479, 31586451]; isobutanol [PMID 29432896]; lipopolysaccharide [PMID 27339419, 31059760]; liraglutide [PMID 35985417]; manidipine [PMID 15085064]; metformin [PMID 15531508]; methyl methanesulfonate [PMID 23649840].
CYBA is affected by methylglyoxal [PMID 35985417]; methylmercury chloride [PMID 23458150, 29581082]; naringin [PMID 25391245]; nickel atom [PMID 25583101]; nickel sulfate [PMID 22714537]; ochratoxin A [PMID 17316727, 23358140, 29098329]; oxalic acid [PMID 24145091]; p-cresol sulfate [PMID 23325087]; paracetamol [PMID 25704631, 29067470, 31059760, 33387578]; paraquat [PMID 34097952]; phorbol 13-acetate 12-myristate [PMID 11172467]; pioglitazone [PMID 11172467]; polyphenol [PMID 19450372]; polysaccharide [PMID 25305479]; potassium chromate [PMID 22714537]; probenecid [PMID 23325087]; quercetin [PMID 21632981, 35122929]; ramipril [PMID 12352326]; sodium arsenite [PMID 15085064, 19414066, 29301061, 37682722]; sodium fluoride [PMID 27750169]; sunitinib [PMID 31533062]; tacrolimus hydrate [PMID 12352326]; tamibarotene [PMID 15498508]; tebuconazole [PMID 30458266]; testosterone [PMID 33359661].
CYBA is affected by testosterone enanthate [PMID 17440010]; thapsigargin [PMID 29453283]; trans-methylferulate [PMID 30543783]; triphenyltin analog [PMID 12788061]; troglitazone [PMID 11172467]; valproic acid [PMID 23179753, 29154799].